Vps13a mouse PMID:37714309
Organism: Mus musculus
Type: Gene Ontology causal activity model
Gene products: Vps13a

Activities:
1. activity of Vps13a [mutant phenotype: PMID 37714309]
   is causally upstream of or within neuron projection arborization [mutant phenotype: PMID 37714309]

2. activity of Vps13a [mutant phenotype: PMID 37714309]
   is causally upstream of or within regulation of synaptic plasticity [mutant phenotype: PMID 37714309]

3. activity of Vps13a [mutant phenotype: PMID 37714309]
   is causally upstream of or within locomotory behavior [mutant phenotype: PMID 37714309]

4. activity of Vps13a [mutant phenotype: PMID 37714309]
   is causally upstream of or within gene expression [mutant phenotype: PMID 37714309]

5. activity of Vps13a [mutant phenotype: PMID 37714309]
   is causally upstream of or within exploration behavior [mutant phenotype: PMID 37714309]

6. activity of Vps13a [mutant phenotype: PMID 37714309]
   is causally upstream of or within chemokine production [mutant phenotype: PMID 37714309]

7. activity of Vps13a [mutant phenotype: PMID 37714309]
   is causally upstream of or within microglia differentiation [mutant phenotype: PMID 37714309]

8. activity of Vps13a [mutant phenotype: PMID 37714309]
   is causally upstream of or within brain-derived neurotrophic factor receptor signaling pathway [mutant phenotype: PMID 37714309]